Reaction: UDPglucose:glycoprotein-D-mannose glucosephosphotransferase
KEGG reaction R04179

Equation
UDP-glucose + D-Mannosylglycoprotein <=> UMP + 6-(D-Glucose-1-phospho)-D-mannosylglycoprotein

Compounds
* UDP-glucose (C00029, C15H24N2O17P2)
* UMP (C00105, C9H13N2O9P)
* D-Mannosylglycoprotein (C03268, C6H11O6R)
* 6-(D-Glucose-1-phospho)-D-mannosylglycoprotein (C04645, C12H22O14PR)

Substrate-product pairs
* UDP-glucose / UMP (RC00002)
* D-Mannosylglycoprotein / 6-(D-Glucose-1-phospho)-D-mannosylglycoprotein (RC00017)

Enzymes
* UDP-glucose---glycoprotein glucose phosphotransferase (EC 2.7.8.19)

Cross-references
* RHEA: 20184
